beta-Alanine
Rattus norvegicus, Comparative Toxicogenomics Database, MeSH D015091

Effects on cell and tissue processes:
- [Benzo(a)pyrene affects amino acid metabolic process] which results in increased abundance of beta-Alanine, in Lung (PMID 36736873)
- [Carticaine affects amino acid metabolic process] which results in increased abundance of beta-Alanine, in Schwann Cells, Cell Line, Transformed (PMID 39580065)
- [Lidocaine affects amino acid metabolic process] which results in increased abundance of beta-Alanine, in Schwann Cells, Cell Line, Transformed (PMID 39580065)
- [[Polychlorinated Biphenyls results in increased abundance of [Polychlorinated Biphenyls co-treated with Chlorodiphenyl (54% Chlorine)]] which affects amino acid metabolic process] which results in decreased abundance of beta-Alanine, in Plasma (PMID 34994547)
- [Saccharin affects amino acid metabolic process] which results in increased abundance of beta-Alanine, in Feces (PMID 35588986)
- [methylmercuric chloride affects pyrimidine nucleotide metabolic process] which results in increased abundance of beta-Alanine, in Feces (PMID 31918252)
